Relations of Homo sapiens KSR1 in PhosphoSitePlus, through Pathway Commons

KSR1 changes the state of RAF1 [PMID 1990291, 7477354, 7760835, 8180183, 8332195, 8503013 and 31 more].
KSR1 controls phosphorylation of RAF1 [PMID 1990291, 7477354, 7760835, 8180183, 8332195, 8503013 and 13 more].
KSR1 has its phosphorylation controlled by MAP3K7 [PMID 12941695, 18220336, 18669648, 19276368, 19369195, 19648646 and 27 more]; PRKACA [PMID 21102438, 21983960, 24719451, 27251275].